NPPB activation of NPR1 receptor regulating vascular permeability (Human)
GO-CAM causal activity model. Organism: Homo sapiens.
Gene products: NPPB, NPR1, PRKAA1, PRKG1

Activities:
1. diuretic hormone activity, enabled by NPPB [author statement supported by traceable reference: PMID 14960748]
   input: NPR1 [PMID 16986166]
   occurs in: extracellular region [PMID 7601467]
   part of: regulation of vascular permeability [PMID 14737067]
   directly positively regulates (+) step 2 (NPR1 guanylate cyclase activity) [author statement supported by traceable reference: PMID 14960748]
2. guanylate cyclase activity, enabled by NPR1 [direct assay: PMID 1672777]
   GTP(4-) => 3',5'-cyclic GMP(1-) [PMID 1672777]
   occurs in: plasma membrane [GO_REF:0000033]
   part of: receptor guanylyl cyclase signaling pathway (part of regulation of vascular permeability) [PMID 14737067]
3. cGMP-dependent protein kinase activity, enabled by PRKG1 [direct assay: PMID 21402151]
   occurs in: cytoplasm [PMID 21402151]
   part of: regulation of vascular permeability [PMID 36016499]
   small-molecule activator (+): 3',5'-cyclic GMP(1-)
   directly positively regulates (+) step 4 (PRKAA1 AMP-activated protein kinase activity) [direct assay: PMID 21402151]
4. AMP-activated protein kinase activity, enabled by PRKAA1 [direct assay: PMID 18439900]
   occurs in: cytoplasm [PMID 18381428]
   part of: regulation of vascular permeability [PMID 36016499]